MNXR110532: R06781

Reaction: (2E)-3-(3-hydroxyphenyl)prop-2-enoate (MNXM1107995) = (E)-cinnamate (MNXM1371727)
Not balanced or not checked.
Compounds:
- (2E)-3-(3-hydroxyphenyl)prop-2-enoate (MNXM1107995; chebi:47928), C9H7O3, charge -1, SMILES O=C([O-])/C=C/C1=CC=CC(O)=C1
- (E)-cinnamate (MNXM1371727; chebi:15669), C9H7O2, charge -1, SMILES O=C([O-])/C=C/C1=CC=CC=C1

The same reaction in each source database:
- KEGG R06781: trans-Cinnamate <=> trans-3-Hydroxycinnamate
- ModelSEED rxn04596 (R06781): (E)-Cinnamate = 3-Coumaric acid
